Ldlrad3, low density lipoprotein receptor class A domain containing 3 (Mus musculus)
============================================================

Lipid-related gene in the LIPID MAPS Proteome Database (LMP006564). Gene ID 241576. UniProt B2RR20, B7ZND2.

Synonyms: 6430500P08; AI194318; Lrad3
Alternate names: low-density lipoprotein receptor class A domain-containing protein 3
Map Location: 2 E2 2
Function: May influence APP processing, resulting in a decrease in sAPP-alpha production and increased amyloidogenic P3 peptide production. {ECO:0000269 PubMed:21795536}.
Similarity: Belongs to the LDLR family. {ECO:0000305}.
Similarity: Contains 3 LDL-receptor class A domains. {ECO:0000255 PROSITE-ProRule:PRU00124}.
Subcellular Location: Cell membrane {ECO:0000269 PubMed:21795536}; Single-pass type I membrane protein {ECO:0000269 PubMed:21795536}.
Subunit: Interacts with APP precursor C-terminus. {ECO:0000269 PubMed:21795536}.
Tissue Specificity: Expressed in the cerebral cortex and hippocampus. {ECO:0000269 PubMed:21795536}.
GO function: beta-amyloid binding (IDA)
GO process: receptor-mediated endocytosis (IDA); regulation of protein processing (IDA)
GO component: cell junction (IEA); integral component of membrane (IEA); membrane (IDA); plasma membrane (IDA)
Domains: Low-density lipoprotein (LDL) receptor class A, conserved site; Low-density lipoprotein (LDL) receptor class A repeat